# Mitochondrial trifunctional enzyme complex
Organism: Homo sapiens
Complex Portal accession: CPX-6245
Also called: Trifunctional protein complex; TFP complex; Mitochondrial fatty acid beta-oxidation multienzyme complex
Assembly: Heterotetramer

Catalyzes the last three of the four reactions in the fatty acid beta-oxidation process, adding water to the double bond of 2,3-enoyl-CoA, yielding 3-hydroxyacyl-CoA, dehydrogenating 3-hydroxyacyl-CoA to form 3-ketoacyl-CoA, and thiolyzing 3-ketoacyl-CoA between the alpha- and beta-carbons to remove a two-carbon unit which is released in the form of acetyl-CoA. These steps are repeated until all carbons in the fatty acyl-CoA are turned into acetyl-CoA, which enters the citric acid cycle. Exhibits specificity for long-chain fatty acids.

Properties: Displays a V-shaped architecture with two HADHB molecules forming a central homodimer flanked by two HADHA molecules. HADHA has the 2,3-enoyl-CoA hydratase and the 3-hydroxyacyl-CoA dehydrogenase activities while HADHB has 3-ketoacyl-CoA thiolase activity. A helical hairpin (residues 173-220) may be responsible for the membrane interaction of HADHB. An octameric variant of this complex has also been identified but it is not clear if this is a higher order assembly or an artefact.

Gene Ontology: 3-hydroxyacyl-CoA dehydratase activity (GO:0018812); mitochondrial inner membrane (GO:0005743); long-chain-3-hydroxyacyl-CoA dehydrogenase activity (GO:0016509); fatty acid beta-oxidation (GO:0006635); mitochondrial fatty acid beta-oxidation multienzyme complex (GO:0016507); acetyl-CoA C-acyltransferase activity (GO:0003988)

Components:
- HADHA (Trifunctional enzyme subunit alpha, mitochondrial, UniProt P40939), 2 copies
- HADHB (Trifunctional enzyme subunit beta, mitochondrial, UniProt P55084), 2 copies

Disease: Mitochondrial trifunctional protein deficiency (MTPD [MONDO:0012172]): a disorder of fatty acid oxidation characterized by a wide clinical spectrum ranging from severe neonatal manifestations including cardiomyopathy, hypoglycemia, metabolic acidosis, skeletal myopathy and neuropathy, liver disease and death to a mild phenotype with peripheral polyneuropathy, episodic rhabdomyolysis and pigmentary retinopathy; Long-chain 3-hydroxyl-CoA dehydrogenase deficiency (LCHAD deficiency) [MONDO:0012173]: a mitochondrial disorder of long chain fatty acid oxidation characterized in most patients by onset in infancy/ early childhood of hypoketotic hypoglycemia, metabolic acidosis, liver disease, hypotonia and, frequently, cardiac involvement with arrhythmias and/or cardiomyopathy.
EC: 2.3.1.155, 1.1.1.211, 2.3.1.16, 4.2.1.17
Rhea reactions: RHEA:21566, RHEA:31113, RHEA:31205, RHEA:31089, RHEA:31185, RHEA:31093, RHEA:16107, RHEA:20726, RHEA:31201, RHEA:31077, RHEA:31165, RHEA:52657, RHEA:31196, RHEA:31188, RHEA:31180, RHEA:31168, RHEA:31160, RHEA:43681, RHEA:43677, RHEA:43673
Reactome: R-HSA-1524100, R-HSA-77267
PDB structures: 5zqz, 5zrv
EMDB maps: EMD-6940, EMD-6944
Evidence: physical interaction evidence used in manual assertion (ECO:0000353); intact:EBI-26366516
References: PMID 29915090